# References for The Calicivirus NS1-2 Viroporin (NS1-2 VP) Family (TC 1.A.125)

Strtak, A.C., J.L. Perry, M.N. Sharp, A.L. Chang-Graham, T. Farkas, and J.M. Hyser. (2019). Recovirus NS1-2 Has Viroporin Activity That Induces Aberrant Cellular Calcium Signaling To Facilitate Virus Replication. mSphere 4:.